Anxa2: innate immunity interactions
Curated in InnateDB. Organism: Mus musculus.

- Tlr4 interacts with Anxa2 (physical association). anti bait coimmunoprecipitation, endothelial cell, heart, PMID 21115493